One subsystem of iEcDH1_1363, a genome-scale metabolic model of Escherichia coli DH1: 229 reactions and 180 genes (part 2 of 2).
The model file names no subsystems; reactions are grouped by the subsystem or pathway that their identifiers have in BiGG, VMH, KEGG or MetaCyc, so a group may be only a fragment of its pathway.

reaction | equation | compartment | EC | gene rule | PMID
Uroporphyrinogen decarboxylase (uroporphyrinogen III) | 4 H+ + Uroporphyrinogen III => 4 CO2 + Coproporphyrinogen III | cytosol | 4.1.1.37 | EcDH1_3997 | -
Coproporphyrinogen oxidase (O2 required) | Coproporphyrinogen III + 2 H+ + O2 => 2 CO2 + 2 H2O + Protoporphyrinogen IX | cytosol | 1.3.3.3 | EcDH1_1225 | -
Protoporphyrinogen oxidase (aerobic) | 1.5 O2 + Protoporphyrinogen IX => 3 H2O + Protoporphyrin | cytosol | 1.3.3.4 | EcDH1_4131 | -
Protoporphyrinogen oxidase (anaerobic) | 3 Fumarate + Protoporphyrinogen IX => Protoporphyrin + 3 Succinate | cytosol | 1.3.3.4 | EcDH1_4131 | -
Oxygen Independent coproporphyrinogen-III oxidase | 2 S-Adenosyl-L-methionine + Coproporphyrinogen III => 2 CO2 + 2 5'-Deoxyadenosine + 2 L-Methionine + Protoporphyrinogen IX | cytosol | 1.3.98.3, 1.3.99.22 | EcDH1_4120 | -
O-Phospho-4-hydroxy-L-threonine:2-oxoglutarate aminotransferase | L-Glutamate + 2-Oxo-3-hydroxy-4-phosphobutanoate <=> 2-Oxoglutarate + O-Phospho-4-hydroxy-L-threonine | cytosol | 2.6.1.52 | EcDH1_2736 | -
2-succinyl-5-enolpyruvyl-6-hydroxy-3-cyclohexene-1-carboxylate synthase | 2-Oxoglutarate + H+ + Isochorismate => 2-succinyl-5-enolpyruvyl-6-hydroxy-3-cyclohexene-1-carboxylate + CO2 | cytosol | 2.2.1.9 | EcDH1_1393 | -
2-succinyl-6-hydroxy-2,4-cyclohexadiene 1-carboxylate synthase | 2-succinyl-5-enolpyruvyl-6-hydroxy-3-cyclohexene-1-carboxylate => 2-Succinyl-6-hydroxy-2,4-cyclohexadiene-1-carboxylate + Pyruvate | cytosol | 4.2.99.20 | EcDH1_1394 | -
O-succinylbenzoate-CoA synthase | 2-Succinyl-6-hydroxy-2,4-cyclohexadiene-1-carboxylate => H2O + O-Succinylbenzoate | cytosol | 4.2.1.113 | EcDH1_1396 | -
O-succinylbenzoate-CoA ligase | ATP + CoA + O-Succinylbenzoate => AMP + Diphosphate + O-Succinylbenzoyl-CoA | cytosol | 6.2.1.26 | EcDH1_1397 | -
1,4-dihydroxy-2-napthoyl-CoA synthase | H+ + O-Succinylbenzoyl-CoA => 1,4-dihydroxy-2-napthoyl-CoA + H2O | cytosol | - | EcDH1_1395 | -
1,4-dihydroxy-2-napthoyl-CoA thioesterase | 1,4-dihydroxy-2-napthoyl-CoA + H2O => CoA + 1,4-Dihydroxy-2-naphthoate + H+ | cytosol | - | EcDH1_2899 | -
Naphthoate synthase | O-Succinylbenzoyl-CoA => CoA + 1,4-Dihydroxy-2-naphthoate | cytosol | 4.1.3.36 | EcDH1_1395 | -
4-Hydroxy-L-threonine synthase | H2O + O-Phospho-4-hydroxy-L-threonine => 4-Hydroxy-L-threonine + Phosphate | cytosol | 4.2.3.1 | EcDH1_3592 | -
4-Hydroxy-L-threonine kinase | 4-Hydroxy-L-threonine + ATP => ADP + H+ + O-Phospho-4-hydroxy-L-threonine | cytosol | 2.7.1 | EcDH1_3593 | -
4-amino-2-methyl-5-phosphomethylpyrimidine synthetase | 5-amino-1-(5-phospho-D-ribosyl)imidazole + H2O + NAD+ => 4-Amino-2-methyl-5-phosphomethylpyrimidine + 2 Formate + 3 H+ + NADH | cytosol | - | EcDH1_4000 | -
Phosphomethylpyrimidine kinase | 4-Amino-2-methyl-5-phosphomethylpyrimidine + ATP => 2-Methyl-4-amino-5-hydroxymethylpyrimidine diphosphate + ADP | cytosol | 2.7.4.7 | EcDH1_1554 | -
2-Methyl-4-amino-5-hydroxymethylpyrimidine diphosphatase | 2-Methyl-4-amino-5-hydroxymethylpyrimidine diphosphate + H2O => 4-Amino-2-methyl-5-phosphomethylpyrimidine + H+ + Phosphate | cytosol | - | EcDH1_3163 or EcDH1_2513 | -
Aspartate 1-decarboxylase | L-Aspartate + H+ => Beta-Alanine + CO2 | cytosol | 4.1.1.15, 4.1.1.11 | EcDH1_3471 | -
Pantothenate synthase | Beta-Alanine + ATP + (R)-Pantoate => AMP + H+ + (R)-Pantothenate + Diphosphate | cytosol | 6.3.2.1 | EcDH1_3469 | -
Pantothenate kinase | ATP + (R)-Pantothenate => D-4'-Phosphopantothenate + ADP + H+ | cytosol | 2.7.1.33 | EcDH1_4016 | -
Phosphopantothenate-cysteine ligase | D-4'-Phosphopantothenate + CTP + L-Cysteine => N-((R)-4-Phosphopantothenoyl)-L-cysteine + CMP + H+ + Diphosphate | cytosol | 6.3.2.5 | EcDH1_0066 | -
Phosphopantothenoylcysteine decarboxylase | N-((R)-4-Phosphopantothenoyl)-L-cysteine + H+ => CO2 + Pantetheine 4'-phosphate | cytosol | 4.1.1.36 | EcDH1_0066 | -
Pantetheine-phosphate adenylyltransferase | ATP + H+ + Pantetheine 4'-phosphate => Dephospho-CoA + Diphosphate | cytosol | 2.7.7.3 | EcDH1_0071 | -
Dephospho-CoA kinase | ATP + Dephospho-CoA => ADP + CoA + H+ | cytosol | 2.7.1.24 | EcDH1_3498 | -
Triphosphoribosyl-dephospho-CoA synthase | ATP + Dephospho-CoA => 2'-(5''-triphosphoribosyl)-3'-dephospho-CoA + Adenine | cytosol | 2.4.2.52 | EcDH1_3012 | -
L-aspartate oxidase | L-Aspartate + Ubiquinone-8 => H+ + Iminoaspartate + Ubiquinol-8 | cytosol | - | EcDH1_1094 | -
Quinolinate synthase | Dihydroxyacetone phosphate + Iminoaspartate => 2 H2O + Phosphate + Quinolinate | cytosol | 2.5.1.72 | EcDH1_2892 | -
Nicotinate-nucleotide diphosphorylase (carboxylating) | 2 H+ + 5-Phospho-alpha-D-ribose 1-diphosphate + Quinolinate => CO2 + Nicotinate D-ribonucleotide + Diphosphate | cytosol | 2.4.2.19 | EcDH1_3493 | -
Nicotinate-nucleotide dimethylbenzimidazole phosphoribosyltransferase | 5,6-Dimethylbenzimidazole + Nicotinate D-ribonucleotide => N1-(5-Phospho-alpha-D-ribosyl)-5,6-dimethylbenzimidazole + H+ + Nicotinate | cytosol | 2.4.2.21 | EcDH1_1665 | -
Alpha-ribazole 5-phosphate phosphatase | N1-(5-Phospho-alpha-D-ribosyl)-5,6-dimethylbenzimidazole + H2O => Phosphate + N1-(alpha-D-ribosyl)-5,6-dimethylbenzimidazole | cytosol | 3.1.3.73 | EcDH1_2988 | -
Adenosylcobalamin 5'-phosphate synthase | Adenosine-GDP-cobinamide + N1-(alpha-D-ribosyl)-5,6-dimethylbenzimidazole => Adenosylcobalamin + GMP + H+ | cytosol | 2.7.8.26 | EcDH1_1664 | -
Cob(I)alamin adenosyltransferase | ATP + Cob(I)alamin + H+ <=> Adenosylcobalamin + Inorganic triphosphate | cytosol | 2.5.1.17 | EcDH1_2379 | -
Cobinamide adenyltransferase | ATP + Cobinamide + H+ <=> Adenosyl cobinamide + Inorganic triphosphate | cytosol | 2.5.1.17 | EcDH1_2379 | -
Adenosyl cobinamide kinase | Adenosyl cobinamide + ATP => Adenosyl cobinamide phosphate + ADP + H+ | cytosol | 2.7.1.156 | EcDH1_1663 | -
Adenosyl cobinamide phosphate guanyltransferase | Adenosyl cobinamide phosphate + GTP + H+ => Adenosine-GDP-cobinamide + Diphosphate | cytosol | 2.7.7.62 | EcDH1_1663 | -
Adenosylcobalamin phosphate synthase | N1-(5-Phospho-alpha-D-ribosyl)-5,6-dimethylbenzimidazole + Adenosine-GDP-cobinamide => Adenosylcobalamin-phosphate + GMP + H+ | cytosol | - | EcDH1_1664 | -
Adenosylcobalamin phosphate phosphatase | Adenosylcobalamin-phosphate [cytosol] + H2O [periplasm] => Adenosylcobalamin [cytosol] + Phosphate [periplasm] | several | - | EcDH1_2988 | -
Nicotinic acid mononucleotide pyrophosphorylase | ATP + H2O + Nicotinate + 5-Phospho-alpha-D-ribose 1-diphosphate => ADP + Nicotinate D-ribonucleotide + Phosphate + Diphosphate | cytosol | 6.3.4.21 | EcDH1_2712 | -
L-aspartate oxidase | L-Aspartate + Fumarate => H+ + Iminoaspartate + Succinate | cytosol | 1.5.99 | EcDH1_1094 | -
L-aspartate oxidase | L-Aspartate + O2 => Hydrogen peroxide + H+ + Iminoaspartate | cytosol | 1.4.3.16 | EcDH1_1094 | -
Chorismate pyruvate lyase | Chorismate => 4-Hydroxybenzoate + Pyruvate | cytosol | 4.1.3.40 | EcDH1_3954 | -
Cyclic pyranopterin monophosphate synthase | GTP + H2O => Cyclic pyranopterin monophosphate + Diphosphate | cytosol | 4.1.99.18 | EcDH1_2861 and EcDH1_2859 | -
Biotin sulfoxide reductase | D-biotin d-sulfoxide + H+ + NADH => Biotin + H2O + NAD+ | cytosol | - | EcDH1_0161 | -
Biotin sulfoxide reductase | D-biotin d-sulfoxide + H+ + NADPH => Biotin + H2O + NADP+ | cytosol | 1.-.-.- | EcDH1_0161 | -
2,3-dihydroxybenzoylserine hydrolase | 2,3-dihydroxybenzoylserine + H2O => 2,3-Dihydroxybenzoate + L-Serine | cytosol | - | - | -
2,3-dihydro-2,3-dihydroxybenzoate dehydrogenase | 2,3-Dihydro-2,3-dihydroxybenzoate + NAD+ <=> 2,3-Dihydroxybenzoate + H+ + NADH | cytosol | 1.3.1.28 | EcDH1_3030 | -
2,3-dihydroxybenzoate adenylate synthase | 2,3-Dihydroxybenzoate + ATP + H+ => (2,3-Dihydroxybenzoyl)adenylate + Diphosphate | cytosol | 2.7.7.58 | EcDH1_3032 | -
Enterochelin synthase | 3 (2,3-Dihydroxybenzoyl)adenylate + 3 L-seryl-AMP => 6 AMP + Enterochelin + 9 H+ | cytosol | - | EcDH1_3044 | -
(L-seryl)adenylate synthase | ATP + H+ + L-Serine <=> Diphosphate + L-seryl-AMP | cytosol | - | EcDH1_3040 | -
3,4-Dihydroxy-2-butanone-4-phosphate synthase | D-Ribulose 5-phosphate => 3,4-dihydroxy-2-butanone 4-phosphate + Formate + H+ | cytosol | 4.1.99.12 | EcDH1_0659 | -
Riboflavin synthase | 4-(1-D-Ribitylamino)-5-aminouracil + 3,4-dihydroxy-2-butanone 4-phosphate => 6,7-Dimethyl-8-(1-D-ribityl)lumazine + 2 H2O + Phosphate | cytosol | 2.5.1.9, 2.5.1.78 | EcDH1_1978 | -
Riboflavin synthase | 2 6,7-Dimethyl-8-(1-D-ribityl)lumazine => 4-(1-D-Ribitylamino)-5-aminouracil + Riboflavin | cytosol | 2.5.1.9 | EcDH1_3194 | -
Flavin reductase | H+ + NADPH + Riboflavin => NADP+ + Reduced riboflavin | cytosol | 1.5.1.41, 1.5.1.30 | EcDH1_4137 or (EcDH1_0925 and EcDH1_0924) | -
Flavin reductase (NAD) | H+ + NADH + Riboflavin => NAD+ + Reduced riboflavin | cytosol | 1.5.1.41, 1.5.1.36 | EcDH1_4137 | -
Riboflavin kinase | ATP + Riboflavin => ADP + FMN + H+ | cytosol | 2.7.1.26 | EcDH1_3574 | -
FMN adenylyltransferase | ATP + FMN + H+ => FAD + Diphosphate | cytosol | 2.7.7.2 | EcDH1_3574 | -
FMN reductase | FMN + H+ + NADH => Reduced FMN + NAD+ | cytosol | 1.5.1.41, 1.5.1.42, 1.5.1.36, 1.5.1.39, 1.5.1.- | EcDH1_2706 or EcDH1_4137 | -
FMN reductase | FMN + H+ + NADPH => Reduced FMN + NADP+ | cytosol | 1.5.1.38, 1.5.1.39, 1.5.1.- | EcDH1_4137 or EcDH1_2706 or (EcDH1_0925 and EcDH1_0924) | -
1-Deoxy-D-xylulose kinase | ATP + 1-deoxy-D-xylulose => ADP + 1-deoxy-D-xylulose 5-phosphate + H+ | cytosol | 2.7.1 | EcDH1_0146 | -
Erythrose 4-phosphate dehydrogenase | D-Erythrose 4-phosphate + H2O + NAD+ <=> 4-Phospho-D-erythronate + 2 H+ + NADH | cytosol | 1.2.1.72 | EcDH1_0766 or EcDH1_1863 | -
Erythronate 4-phosphate (4per) dehydrogenase | 4-Phospho-D-erythronate + NAD+ <=> H+ + NADH + 2-Oxo-3-hydroxy-4-phosphobutanoate | cytosol | 1.1.1.290 | EcDH1_1336 | -
FAD reductase | FAD + H+ + NADH => FADH2 + NAD+ | cytosol | 1.5.1.37, 1.5.1.36, 1.5.1.45 | EcDH1_4137 | -
FAD reductase | FAD + H+ + NADPH => FADH2 + NADP+ | cytosol | 1.5.1.45, 1.5.1.30 | EcDH1_0925 and EcDH1_0924 | -
GDP diphosphokinase | ATP + GDP => AMP + H+ + Guanosine 3',5'-bis(diphosphate) | cytosol | 2.7.6.5 | EcDH1_0904 or EcDH1_0055 | -
Guanosine-3',5'-bis(diphosphate) 3'-diphosphatase | H2O + Guanosine 3',5'-bis(diphosphate) => GDP + Diphosphate | cytosol | 3.1.7.2 | EcDH1_0055 | -
Glutathione hydralase (periplasmic) | Reduced glutathione + H2O => Cys Gly + L-Glutamate | periplasm | 3.4.19.13 | EcDH1_0268 | -
GTP cyclohydrolase I | GTP + H2O => 2-Amino-4-hydroxy-6-(erythro-1,2,3-trihydroxypropyl)dihydropteridine triphosphate + Formate + H+ | cytosol | 3.5.4.16 | EcDH1_1505 | -
6-carboxy-5,6,7,8-tetrahydropterin synthase | 2-Amino-4-hydroxy-6-(erythro-1,2,3-trihydroxypropyl)dihydropteridine triphosphate + H2O => Acetaldehyde + 6-carboxy-5,6,7,8-tetrahydropterin + H+ + Inorganic triphosphate | cytosol | 4.1.2.50 | EcDH1_0923 | -
7-deaza-7-carboxyguanine synthase | 6-carboxy-5,6,7,8-tetrahydropterin + H+ => 7-deaza-7-carboxyguanine + Ammonium | cytosol | 4.3.99.3 | - | -
7-cyano-7-carbaguanine synthase | ATP + 7-deaza-7-carboxyguanine + Ammonium => ADP + H2O + H+ + Phosphate + 7-cyano-7-carbaguanine | cytosol | 6.3.4.20 | EcDH1_3165 | -
7-cyano-7-deazaguanine reductase | 3 H+ + 2 NADPH + 7-cyano-7-carbaguanine => 2 NADP+ + 7-aminomethyl-7-deazaguanine | cytosol | 1.7.1.13 | EcDH1_0894 | -
Dihydroneopterin triphosphate 2'-epimerase | 2-Amino-4-hydroxy-6-(erythro-1,2,3-trihydroxypropyl)dihydropteridine triphosphate <=> Dihydromonapterin-triphosphate | cytosol | 5.1.99. | EcDH1_1353 | -
Dihydroneopterin triphosphate pyrophosphatase | 2-Amino-4-hydroxy-6-(erythro-1,2,3-trihydroxypropyl)dihydropteridine triphosphate + H2O => Dihydroneopterin monophosphate + H+ + Diphosphate | cytosol | 3.6.1.67 | EcDH1_3501 or EcDH1_1775 | -
Dihydroneopterin monophosphate dephosphorylase | Dihydroneopterin monophosphate + H2O => Dihydroneopterin + Phosphate | cytosol | 3.6.1.- | - | -
Dihydroneopterin aldolase reversible | Dihydroneopterin <=> 6-hydroxymethyl dihydropterin + Glycolaldehyde | cytosol | 4.1.2.25 | EcDH1_0642 | -
6-hydroxymethyl-dihydropterin pyrophosphokinase | 6-hydroxymethyl dihydropterin + ATP => 6-hydroxymethyl-dihydropterin pyrophosphate + AMP + H+ | cytosol | 2.7.6.3 | EcDH1_3460 | -
Dihydroneopterin epimerase | Dihydroneopterin <=> Dihydromonapterin | cytosol | - | EcDH1_0642 | -
Dihydromonapterin reductase | Dihydromonapterin + H+ + NADPH => NADP+ + Tetrahydromonapterin | cytosol | - | EcDH1_2037 | -
GTP cyclohydrolase II (25drapp) | GTP + 3 H2O => 2,5-Diamino-6-(ribosylamino)-4-(3H)-pyrimidinone 5'-phosphate + Formate + 2 H+ + Diphosphate | cytosol | 3.5.4.25 | EcDH1_2370 | -
Diaminohydroxyphosphoribosylaminopryrimidine deaminase (25drapp) | 2,5-Diamino-6-(ribosylamino)-4-(3H)-pyrimidinone 5'-phosphate + H2O + H+ => 5-Amino-6-(5'-phosphoribosylamino)uracil + Ammonium | cytosol | 3.5.4.26 | EcDH1_3195 | -
5-amino-6-(5-phosphoribosylamino)uracil reductase | 5-Amino-6-(5'-phosphoribosylamino)uracil + H+ + NADPH => 5-Amino-6-(5'-phosphoribitylamino)uracil + NADP+ | cytosol | 1.1.1.193 | EcDH1_3195 | -
Pyrimidine phosphatase | 5-Amino-6-(5'-phosphoribitylamino)uracil + H2O => 4-(1-D-Ribitylamino)-5-aminouracil + Phosphate | cytosol | 3.1.3.104, 3.1.3.- | - | -
GTP diphosphokinase | ATP + GTP => AMP + Guanosine 3'-diphosphate 5'-triphosphate + H+ | cytosol | 2.7.6.5 | EcDH1_0904 | -
Guanosine 3'-diphosphate 5'-triphosphate 3'-diphosphatase | Guanosine 3'-diphosphate 5'-triphosphate + H2O => GTP + Diphosphate | cytosol | 3.1.7.2 | EcDH1_0055 | -
Guanosine-5'-triphosphate,3'-diphosphate diphosphatase | Guanosine 3'-diphosphate 5'-triphosphate + H2O => H+ + Phosphate + Guanosine 3',5'-bis(diphosphate) | cytosol | 3.6.1.40, 3.6.1.11 | EcDH1_4198 | -
Hydroxyethylthiazole kinase | 4-Methyl-5-(2-hydroxyethyl)-thiazole + ATP => 4-Methyl-5-(2-phosphoethyl)-thiazole + ADP + H+ | cytosol | 2.7.1.50 | EcDH1_1553 | -
Isochorismate synthase | Chorismate <=> Isochorismate | cytosol | 5.4.4.2 | EcDH1_1392 | -
Isochorismatase | H2O + Isochorismate => 2,3-Dihydro-2,3-dihydroxybenzoate + Pyruvate | cytosol | 3.3.2.1 | EcDH1_3031 | -
Isochorismate synthase | Chorismate => Isochorismate | cytosol | 5.4.4.2 | EcDH1_3033 | -
Hydroxymethylpyrimidine kinase (ATP) | 4-Amino-5-hydroxymethyl-2-methylpyrimidine + ATP => 4-Amino-2-methyl-5-phosphomethylpyrimidine + ADP + H+ | cytosol | 2.7.1.49 | EcDH1_1554 or EcDH1_1243 | -
Lipoate-ATP adenylate transferase | ATP + Lipoate => Lipoyl-AMP + Diphosphate | cytosol | 6.3.1.20, 2.7.7.63 | EcDH1_3612 | -
Lipoyl-adenylate protein ligase | Lipoyl-AMP => AMP + Lipoate (protein bound) | cytosol | - | EcDH1_3612 | -
Lipoyl(octanoyl) transferase | H+ + Octanoyl-ACP (n-C8:0ACP) => Acyl carrier protein + Octanoate (protein bound) | cytosol | - | EcDH1_2996 | -
Malonyl-CoA methyltransferase | S-Adenosyl-L-methionine + Malonyl CoA => S-Adenosyl-L-homocysteine + Malonyl-CoA methyl ester | cytosol | - | EcDH1_2865 | -
3-Oxo-glutaryl-[ACP] methyl ester synthase | H+ + Malonyl-[acyl-carrier protein] + Malonyl-CoA methyl ester => CO2 + CoA + 3-Oxo-glutaryl-[acyl-carrier protein] methyl ester | cytosol | - | EcDH1_2556 | -
3-Oxo-glutaryl-[ACP] methyl ester reductase | H+ + NADPH + 3-Oxo-glutaryl-[acyl-carrier protein] methyl ester => 3-Hydroxyglutaryl-[acyl-carrier protein] methyl ester + NADP+ | cytosol | - | EcDH1_2554 | -
3-Oxo-glutaryl-[ACP] methyl ester dehydratase | 3-Hydroxyglutaryl-[acyl-carrier protein] methyl ester => Enoylglutaryl-[acyl-carrier protein] methyl ester + H2O | cytosol | 4.2.1.59 | fabZ | -
Enoylglutaryl-[ACP] methyl ester reductase | Enoylglutaryl-[acyl-carrier protein] methyl ester + H+ + NADPH => Glutaryl-[acyl-carrier protein] methyl ester + NADP+ | cytosol | 1.3.1.10 | EcDH1_2358 | -
3-Oxo-pimeloyl-[ACP] methyl ester synthase | Glutaryl-[acyl-carrier protein] methyl ester + H+ + Malonyl-[acyl-carrier protein] => Acyl carrier protein + CO2 + 3-Oxo-pimeloyl-[acyl-carrier protein] methyl ester | cytosol | - | EcDH1_1333 | -
3-Oxo-pimeloyl-[ACP] methyl ester reductase | H+ + NADPH + 3-Oxo-pimeloyl-[acyl-carrier protein] methyl ester => 3-Hydroxypimeloyl-[acyl-carrier protein] methyl ester + NADP+ | cytosol | - | EcDH1_2554 | -
3-Oxo-pimeloyl-[ACP] methyl ester dehydratase | 3-Hydroxypimeloyl-[acyl-carrier protein] methyl ester => Enoylpimeloyl-[acyl-carrier protein] methyl ester + H2O | cytosol | 4.2.1.59 | fabZ | -
Enoylpimeloyl-[ACP] methyl ester reductase | Enoylpimeloyl-[acyl-carrier protein] methyl ester + H+ + NADPH => NADP+ + Pimeloyl-[acyl-carrier protein] methyl ester | cytosol | 1.3.1.10 | EcDH1_2358 | -
Pimeloyl-[ACP] methyl ester esterase | H2O + Pimeloyl-[acyl-carrier protein] methyl ester => Methanol + Pimeloyl-[acyl-carrier protein] | cytosol | 3.1.1.85 | EcDH1_0301 | -
3-methyl-2-oxobutanoate hydroxymethyltransferase | 3-Methyl-2-oxobutanoate + H2O + 5,10-Methylenetetrahydrofolate => 2-Dehydropantoate + 5,6,7,8-Tetrahydrofolate | cytosol | 2.1.2.11 | EcDH1_3468 | -
2-dehydropantoate 2-reductase | 2-Dehydropantoate + H+ + NADPH => NADP+ + (R)-Pantoate | cytosol | 1.1.1.169 | EcDH1_3184 or EcDH1_4202 | -
NAD diphosphatase | H2O + NAD+ => AMP + 2 H+ + NMN | cytosol | 3.6.1.22, 3.6.1.9 | EcDH1_3998 or EcDH1_1250 | -
Nicotinamide-nucleotide adenylyltransferase | ATP + H+ + NMN => NAD+ + Diphosphate | cytosol | 2.7.7.18, 2.7.7.1 | EcDH1_3608 or EcDH1_2987 | -
Nicotinamide-nucleotide amidase | H2O + NMN => Ammonium + Nicotinate D-ribonucleotide | cytosol | 3.5.1.42 | - | -
NMN nucleosidase | H2O + NMN => H+ + Nicotinamide + Alpha-D-Ribose 5-phosphate | cytosol | 3.2.2.14 | - | -
Nicotinamidase | H2O + Nicotinamide => Nicotinate + Ammonium | cytosol | 3.5.1.19 | EcDH1_1874 | -
NAD kinase | ATP + NAD+ => ADP + H+ + NADP+ | cytosol | 2.7.1.23 | EcDH1_1060 | -
NAD nucleosidase | H2O + NAD+ => ADPribose + H+ + Nicotinamide | cytosol | 3.5.1.-, 3.2.2.5, 3.2.2.6 | - | -
NADP phosphatase | H2O + NADP+ => NAD+ + Phosphate | cytosol | 3.1.3.2, 3.1.3.-, 3.1.3.1 | - | -
NAD synthase (nh3) | ATP + Deamino-NAD+ + Ammonium => AMP + H+ + NAD+ + Diphosphate | cytosol | 6.3.5.1, 6.3.1.5 | EcDH1_1902 | -
Octanoate non-lipoylated apo domain ligase | ATP + H+ + Octanoate (n-C8:0) => AMP + Octanoate (protein bound) + Diphosphate | cytosol | - | EcDH1_3612 | -
Thiamine kinase | ATP + Thiamin => ADP + H+ + Thiamin monophosphate | cytosol | 2.7.1.89 | EcDH1_2541 | -
Tyrosine lyase | S-Adenosyl-L-methionine + NADPH + L-Tyrosine => P-Cresol + 5'-Deoxyadenosine + Dehydroglycine + H+ + L-Methionine + NADP+ | cytosol | 4.1.99.19 | EcDH1_4004 | -
Ribosylnicotinamide kinase | ATP + N Ribosylnicotinamide => ADP + H+ + NMN | cytosol | 2.7.1.22 | EcDH1_3608 | -
Nmn hydrolysis | H2O + NMN => Phosphate + N Ribosylnicotinamide | extracellular space | 3.1.3.5, 3.1.3.- | EcDH1_0923 | -
S-adenosylmethione:2-demethylmenaquinone methyltransferase | 2-Demethylmenaquinone 8 + S-Adenosyl-L-methionine => S-Adenosyl-L-homocysteine + H+ + Menaquinone 8 | cytosol | - | EcDH1_4146 | -
L-aspartate oxidase | L-Aspartate + Menaquinone 8 => H+ + Iminoaspartate + Menaquinol 8 | cytosol | - | EcDH1_1094 | -

Subsystem: Cofactor and Prosthetic Group Biosynthesis